Ortholog: MICOS complex subunit MIC10
KEGG ortholog K17784
Symbol: MICOS10, MINOS1, MIC10

Functional classification
KEGG Orthology (KO) > Brite Hierarchies > Protein families: genetic information processing > Mitochondrial biogenesis
Mitochondrial biogenesis > Mitochondrial protein import machinery > Inner mambrane > MICOS complex
Mitochondrial biogenesis > Mitochondrial protein import machinery > Inner mambrane > MICOS complex (yeast)

Genes in model organisms
Homo sapiens (human): MICOS10
Mus musculus (house mouse): Micos10
Drosophila melanogaster (fruit fly): CG12479, CG13564, CG41128
Caenorhabditis elegans (nematode): F54A3.5
Saccharomyces cerevisiae (budding yeast): MIC10
Arabidopsis thaliana (thale cress): AT1G22520, AT1G72170
Rattus norvegicus (rat): Micos10l1, Micos10
Danio rerio (zebrafish): micos10
Schizosaccharomyces pombe (fission yeast): mic10
Oryza sativa japonica (Japanese rice): 4334733

References
Alkhaja AK et al. MINOS1 is a conserved component of mitofilin complexes and required for mitochondrial function and cristae organization. Mol Biol Cell 23:247-57 (2012) doi:10.1091/mbc.E11-09-0774
